Regulator: PPARGC1A
Type: protein
Organism: Homo sapiens
Identifier: Q9UBK2
Protein name: Peroxisome proliferator-activated receptor gamma coactivator 1-alpha

Targets:
PPARGC1A up-regulates the activity of ESRRA (indirect). PMID 18074631
PPARGC1A up-regulates GPX1 (indirect). PMID 18074631
PPARGC1A up-regulates Gluconeogenesis (phenotype) (indirect). PMID 20640476
PPARGC1A up-regulates Mitochondrial_biogenesis (phenotype) (indirect). PMID 23277535
PPARGC1A up-regulates the activity of NRF1 (indirect). PMID 26971449
PPARGC1A up-regulates SOD2 (indirect). PMID 18074631
PPARGC1A down-regulates FOXO (protein family) (indirect). PMID 19491292
PPARGC1A down-regulates FOXO3 (indirect). PMID 19491292
PPARGC1A increases the expression of ALDOB by transcriptional regulation (indirect). PMID 16891307
PPARGC1A increases the expression of APOA5 by transcriptional regulation (indirect). PMID 16891307
PPARGC1A increases the expression of APOC3 by transcriptional regulation (indirect). PMID 16891307
PPARGC1A increases the expression of ARNTL by transcriptional regulation. PMID 17476214
PPARGC1A increases the expression of Aldolase (protein family) by transcriptional regulation (indirect). PMID 16891307
PPARGC1A increases the expression of CAV3 by transcriptional regulation (indirect). PMID 15199055
PPARGC1A increases the expression of COX4I1 by transcriptional regulation (indirect). PMID 23021218
PPARGC1A increases the expression of COX5B by transcriptional regulation (indirect). PMID 23021218
PPARGC1A increases the expression of CPT1B by transcriptional regulation (indirect). PMID 15199055
PPARGC1A increases the expression of CYCS by transcriptional regulation (indirect). PMID 23021218
PPARGC1A increases the expression of CYP7A1 by transcriptional regulation (indirect). PMID 16891307
PPARGC1A increases the expression of IGF1 by transcriptional regulation. PMID 23217713
PPARGC1A increases the expression of NR1D1 by transcriptional regulation. PMID 17476214
PPARGC1A increases the expression of OTC by transcriptional regulation (indirect). PMID 16891307
PPARGC1A increases the expression of PCK2 by transcriptional regulation (indirect). PMID 16891307
PPARGC1A increases the expression of PPARGC1A by transcriptional regulation (indirect). PMID 17609368
PPARGC1A increases the expression of SLC2A4 by transcriptional regulation (indirect). PMID 17609368
PPARGC1A increases the expression of SOD2 by transcriptional regulation (indirect). PMID 20089851
PPARGC1A represses the expression of FOXO (protein family) by transcriptional regulation (indirect). PMID 20404331
PPARGC1A represses the expression of FOXO3 by transcriptional regulation (indirect). PMID 20404331
PPARGC1A represses the expression of MSTN by transcriptional regulation. PMID 23217713
PPARGC1A represses the expression of NFKB1 by transcriptional regulation (indirect); target in NfKb-p65/p50. PMID 20404331
PPARGC1A represses the expression of NfKb-p65/p50 (complex) by transcriptional regulation (indirect). PMID 20404331